Organism: Peptoclostridium acidaminophilum (Eubacterium acidaminophilum)

Sub-pathway: selenocysteinyl-tRNA(Sec) from L-seryl-tRNA(Sec) (bacterial route)
Step 1 of 1: L-seryl-tRNA(Sec) selenium transferase, gene selA, UniProt Q9S3K3, EC 2.9.1.1
  L-seryl-tRNA(Sec) + selenophosphate + H(+) = L-selenocysteinyl-tRNA(Sec) + phosphate [RHEA:22728]
  Cofactors: pyridoxal 5'-phosphate
  Location: Cytoplasm
  Function: Converts seryl-tRNA(Sec) to selenocysteinyl-tRNA(Sec) required for selenoprotein biosynthesis.
  Evidence for the pathway: by sequence model

Pathway: selenocysteinyl-tRNA(Sec) biosynthesis (aminoacyl-trna biosynthesis) in Peptoclostridium acidaminophilum (Eubacterium acidaminophilum).
